glutathionylspermidine synthase
Rhea reaction RHEA:21272

Enzyme classification: EC 6.3.1.8, glutathionylspermidine synthase; EC 6.3.1.9, trypanothione synthase
Equation: spermidine + glutathione + ATP = glutathionylspermidine + ADP + phosphate + H(+)
Left side:
- spermidine [spermidine(3+)]: CHEBI:57834; formula C7H22N3, charge 3; SMILES [NH3+]CCCC[NH2+]CCC[NH3+]
- glutathione [glutathionate(1−)]: CHEBI:57925; formula C10H16N3O6S, charge -1; SMILES [NH3+][C@@H](CCC(=O)N[C@@H](CS)C(=O)NCC(=O)[O-])C(=O)[O-]
- ATP [ATP(4−)]: CHEBI:30616; formula C10H12N5O13P3, charge -4; SMILES Nc1ncnc2c1ncn2[C@@H]1O[C@H](COP(=O)([O-])OP(=O)([O-])OP(=O)([O-])[O-])[C@@H](O)[C@H]1O
Right side:
- glutathionylspermidine [glutathionylspermidinium(2+)]: CHEBI:57835; formula C17H36N6O5S, charge 2; SMILES [NH3+]CCCC[NH2+]CCCNC(=O)CNC(=O)[C@H](CS)NC(=O)CC[C@H]([NH3+])C(=O)[O-]
- ADP [ADP(3−)]: CHEBI:456216; formula C10H12N5O10P2, charge -3; SMILES Nc1ncnc2c1ncn2[C@@H]1O[C@H](COP(=O)([O-])OP(=O)([O-])[O-])[C@@H](O)[C@H]1O
- phosphate [hydrogenphosphate]: CHEBI:43474; formula HO4P, charge -2; SMILES O=P([O-])([O-])O
- H(+) [hydron]: CHEBI:15378; formula H, charge 1; SMILES [H+]
Reaction SMILES (left to right): [NH3+]CCCC[NH2+]CCC[NH3+].[NH3+][C@@H](CCC(=O)N[C@@H](CS)C(=O)NCC(=O)[O-])C(=O)[O-].NC1=NC=NC2=C1N=CN2[C@@H]1O[C@H](COP(=O)([O-])OP(=O)([O-])OP(=O)([O-])[O-])[C@@H](O)[C@H]1O>>[NH3+]CCCC[NH2+]CCCNC(=O)CNC(=O)[C@H](CS)NC(=O)CC[C@H]([NH3+])C(=O)[O-].NC1=NC=NC2=C1N=CN2[C@@H]1O[C@H](COP(=O)([O-])OP(=O)([O-])[O-])[C@@H](O)[C@H]1O.O=P([O-])([O-])O.[H+]
Status: approved, chemically balanced.
Gene Ontology function: GO:0008885 glutathionylspermidine synthase activity
Cross-references: EcoCyc GSPSYN-RXN; MetaCyc GSPSYN-RXN; KEGG R01917

Enzymes curated in Swiss-Prot (5 proteins, 4 organisms):
- Escherichia coli (strain K12): gss, Bifunctional glutathionylspermidine synthetase/amidase (P0AES0; experimental; PMID:20530482, PMID:23097746, PMID:7775463, PMID:8999955)
- Trypanosoma cruzi (strain CL Brener): TRS, Trypanothione synthetase (Q9GT49; experimental; PMID:12121990)
- Crithidia fasciculata: TRS, Trypanothione synthetase (O60993); GSP, Glutathionylspermidine synthase (P90518)
- Shigella flexneri: gss, Bifunctional glutathionylspermidine synthetase/amidase (P0AES1; by similarity)

Literature: PMID:7775463, PMID:12121990, PMID:1304372
